L-lysine biosynthesis via DAP pathway in Vibrio cholerae serotype O1 (strain M66-2)

Class: Amino-acid biosynthesis

Sub-pathway: (S)-tetrahydrodipicolinate from L-aspartate
Step 3 of 4: 4-hydroxy-tetrahydrodipicolinate synthase, gene dapA (VCM66_2080), UniProt C3LPG2, EC 4.3.3.7
  L-aspartate 4-semialdehyde + pyruvate = (2S,4S)-4-hydroxy-2,3,4,5-tetrahydrodipicolinate + H2O + H(+) [RHEA:34171]
  Location: Cytoplasm
  Evidence for the pathway: by sequence model
Step 4 of 4: 4-hydroxy-tetrahydrodipicolinate reductase, gene dapB (VCM66_2314), UniProt C3LQT6, EC 1.17.1.8
  (S)-2,3,4,5-tetrahydrodipicolinate + NAD(+) + H2O = (2S,4S)-4-hydroxy-2,3,4,5-tetrahydrodipicolinate + NADH + H(+) [RHEA:35323]
  (S)-2,3,4,5-tetrahydrodipicolinate + NADP(+) + H2O = (2S,4S)-4-hydroxy-2,3,4,5-tetrahydrodipicolinate + NADPH + H(+) [RHEA:35331]
  Location: Cytoplasm
  Evidence for the pathway: by sequence model

Sub-pathway: LL-2,6-diaminopimelate from (S)-tetrahydrodipicolinate (succinylase route)
Step 3 of 3: Succinyl-diaminopimelate desuccinylase, gene dapE (VCM66_2075), UniProt C3LPF7, EC 3.5.1.18
  N-succinyl-(2S,6S)-2,6-diaminopimelate + H2O = (2S,6S)-2,6-diaminopimelate + succinate [RHEA:22608]
  Cofactors: Zn(2+), Co(2+)
  Evidence for the pathway: by sequence model
